# TNFSF11-TNFRSF11B complex

Organism: Homo sapiens
Source: CORUM
Cell line: in vitro
Purification: x-ray crystallography
Reference: PMID 22664871

The receptor RANK interacts with RANKL (Corum-ID: 11149) and induces the terminal differentiation of osteoclast cell precursors into osteoclasts, thus increasing bone breakdown. Whereas the secreted receptor osteoprotegerin (OPG; TNFRSF11B ) prevents RANKL-RANK interaction by binding directly to RANKL (PMID: 16215261). This demsonstrates that OPG functions as a decoy-RANK receptor, which acts as antagonist to RANK signaling and osteoclastogenesis by scavenging RANKL in the extracellular environment (PMID: 21145999; 22664871; 25138051). OPG can exist as a monomer, dimer or trimer (PMID: 9108485).

Subunits (2):
- TNFSF11 (TNF superfamily member 11): Tumor necrosis factor ligand superfamily member 11; 3 copies
- TNFRSF11B (TNF receptor superfamily member 11b): Tumor necrosis factor receptor superfamily member 11B; 3 copies

Synonyms: OPG-RANKL complex
Functions: tumor necrosis factor receptor superfamily complex; tumor necrosis factor receptor activity; tumor necrosis factor-mediated signaling pathway; negative regulation of osteoclast differentiation; regulation of bone remodeling
Drugs: Denosumab is a fully human monoclonal antibody with a high affinity and specificity for human RANKL. Denosumab binds and thereby neutralize the activity of RANKL in a similar fashion as OPG (PMID: 21285392).
